FANCI (Fanconi anemia, complementation group I)
Signalling relations curated in SPIKE. Organism: Homo sapiens.

Member of: FANCI/FANCD2  (complex)
Upstream: ATR activates (+) FANCI by phosphorylation [Ishiai 2008, PMID 18931676]
Upstream: FANCL activates (+) FANCI by ubiquitination [Takata 2009, PMID 19622405]
Upstream: USP1 inhibits (-) FANCI by deubiqitination [Grompe 2007, PMID 17488615]
Upstream: FANC(A-B-C-E-F-G-L-M) activates (+) FANCI by ubiquitination. The E2 ubiquitine ligase is UBE2T. The catalytic subunit semms to be FANCL. [Grompe 2007, PMID 17488615]
Upstream: ATM activates (+) FANCI by phosphorylation [Matsuoka 2007, PMID 17525332] [Smogorzewska 2007, PMID 17412408]
Downstream: FANCI activates (+) the regulation of FANCD2 by FANC(A-B-C-E-F-G-L-M) by physical interaction, acting on FANCL [Grompe 2007, PMID 17488615]
Interacts with: TNFRSF1B [PMID 14743216]; TNFRSF1A [PMID 14743216]; RAB5IF (Y2H) [PMID 17145710, 17353931]; GSTK1 (Y2H) [PMID 17145710, 17353931]; MYC (IP) [PMID 17353931]; POLN (IP) [PMID 19995904]; MAGED1 (Y2H) [PMID 17145710, 17353931]; TSC22D1 (Y2H) [PMID 17145710, 17353931]; FANCD2 (IP) [PMID 17460694]; PELO (IP) [PMID 17353931]; ILK (Y2H) [PMID 17145710, 17353931]; TRDMT1 (Y2H) [PMID 17145710]; BRF2 (Y2H) [PMID 17145710, 17353931]; PTP4A3 (Y2H) [PMID 17145710, 17353931]; NEK6 (Y2H) [PMID 17145710, 17353931]; ARF6 (Y2H) [PMID 17145710]